Ribosome-recycling factor (frr, b0172, UniProt P0A805)

Organism: Escherichia coli K-12 MG1655
General function: cytoplasmic translational termination
Specific function: Responsible for the release of ribosomes from messenger RNA at the termination of protein biosynthesis. May increase the efficiency of translation by recycling ribosomes from one round of translation to another.

Gene Ontology:
Function: cytoplasm; cytoplasmic translational termination; cytosol; ribosomal large subunit binding